Organism: Homo sapiens
Source: PhosphoSitePlus regulatory sites

Modified sites with a known effect (4):
- S350 phosphorylation: KVSKDDRsDVESSSE | function: enzymatic activity, induced | PMID 26887952
- S354 phosphorylation: DDRSDVEsSSEEEDV | function: enzymatic activity, induced | PMID 26887952
- S355 phosphorylation: DRSDVESsSEEEDVT | function: enzymatic activity, induced | PMID 26887952
- S356 phosphorylation: RSDVESSsEEEDVTT | function: enzymatic activity, induced | PMID 26887952

Protein: CERS5 (ceramide synthase 5)
Protein type: DNA-binding; EC 2.3.1.24; Membrane protein, integral; Membrane protein, multi-pass; Transferase
UniProt: Q8N5B7
